Regulon: virS regulon
Species: Mycobacterium tuberculosis H37Rv
Database: CoryneRegNet 7
Regulator gene: Rv3082c, HTH-type transcriptional regulator VirS

Activated targets (1):
- virS (Rv3082c), HTH-type transcriptional regulator VirS: experimental (Minch et al. 2015), PMID 25581030
